Reaction: NADP+ + 3alpha-Hydroxyhexobarbital <-> H+ + NADPH + 3-Oxohexobarbital (SABIO-RK)

Rattus norvegicus: 3alpha-hydroxysteroid dehydrogenase (A-specific) (EC 1.1.1.213), Akr1c9 (P23457). Source: Molecular cloning of a novel type of rat cytoplasmic 17beta-hydroxysteroid dehydrogenase distinct from the type 5 isozyme (PMID 16788056).
  NADP+ + 3alpha-Hydroxyhexobarbital => NADPH + H+ + 3-Oxohexobarbital; tissue liver; rate law Michaelis-Menten; recombinant; pH 7.4, 25 °C; kcat 0.05 s^-1, concentration(NADP+) 0.001 M, Km(3alpha-Hydroxyhexobarbital) 0.0016 M
Rattus norvegicus: estradiol 17beta-dehydrogenase (EC 1.1.1.62), Akr1c1 (Q3MHS3). Source: Molecular cloning of a novel type of rat cytoplasmic 17beta-hydroxysteroid dehydrogenase distinct from the type 5 isozyme (PMID 16788056).
  NADP+ + 3alpha-Hydroxyhexobarbital => 3-Oxohexobarbital + H+ + NADPH; tissue liver; rate law Michaelis-Menten; recombinant; pH 7.4, 25 °C; Km(3alpha-Hydroxyhexobarbital) 0.0011 M, kcat 0.03833 s^-1, concentration(NADP+) 0.001 M, kcat/Km(3alpha-Hydroxyhexobarbital) 33.33 M^-1 s^-1